Pituitary adenylate cyclase-activating polypeptide receptor (UniProt Q9TRE3, BMDBP01826)

Organism: Bos taurus
Type: enzyme

Associated metabolites
Adenosine monophosphate